Candidate Homo sapiens genes, from OCR of the figure and alias matching: MPL, MPI, PTS, C3

Caption: Experimental evidence indicates that the expression and activity of PrfA must be carefully regulated in order to optimize Listeria monocytogenes fitness in diverse environments. Outside of host cells, the expression of prfA is low, as is PrfA activity, resulting in low levels of PrfA-dependent virulence gene expression. Under these conditions, the bacterium readily grows on preferred carbon sources such as glucose and cellobiose, with glycolysis being the predominant metabolic pathway. The bacteria exhibit robust flagella-mediated swimming motility, resistance to salt and acid stress and PrfA-enhanced biofilm formation on abiotic surfaces. Following entry of L. monocytogenes into a mammalian host, PrfA becomes highly activated and increases the expression and secretion of multiple gene products that enable bacterial survival within host cells. These gene products include those with direct roles in pathogenesis, as well as those that contribute to bile resistance and the metabolism of alternative carbon sources that are prevalent within the cytosol.BCAA: Branched chain amino acid; PTS: Phosphotransferase system.
Paper: Optimizing the balance between host and environmental survival skills: lessons learned from Listeria monocytogenes. Bobbi Xayarath, et al. Future Microbiol. ;7(7):839-852. PMC3479242, F4
Pathway figure: Optimizing the balance between host and environmental survival skills: lessons learned from Listeria monocytogenes
